Pathway figure: Regulation of slingshot-cofilin pathway by reactive oxygen specious in SMCs
Paper: Reactive Oxygen Species in Vascular Formation and Development. Yijiang Zhou, et al. Oxid Med Cell Longev. 2013;2013:374963. PMC3564431, Figure 6
Possible Homo sapiens genes, matched automatically to the figure's text: CFL2, LIMK1, DSTN, CFL1, YWHAQ

Caption: Regulation of slingshot-cofilin pathway by reactive oxygen specious in SMCs. Cofilin is phosphorylated and inactivated by LIM kinase, and p-cofiln is dephosphorylated and activated by phosphatase slingshots-1L. SSHL is sequestered by a regulatory protein 14-3-3. Increasing level of ROS oxidizes 14-3-3, releasing SSH1L phosphatase, which, on the one hand, dephosphorylates other SSH1L molecules to increase SSH1L phosphatase activity. On the other hand, SSH1L dephosphorylates cofilin, which recycles actin monomers for cytoskeletal remodeling during smooth muscle cell migration.
